Organism: Lactobacillus salivarius subsp. salivarius UCC118
Source: RegPrecise 3
Regulator type: Transcription factor
Regulation mode: repressor
Size: 1 genes in 1 operons
Method: comparative genomics reconstruction; positions are relative to the first gene's start codon

Regulated operons:
- mntH. Site: AGTTAAGGTAGACCTAAAAA at -87 (score 5.2). Genes: mntH (LSL_0904): Manganese transport protein MntH.

Regulon: MntR regulon
Biological process: Manganese homeostasis
Effector: Manganese ion, (Mn2+)
Regulator family: DtxR
Regulator locus tag: LSL_1481
Regulog: MntR - Lactobacillaceae
